Reaction: Oleoyl-[acyl-carrier protein] (MNXM728703) + 1-octadec-11-enoyl-sn-glycerol 3-phosphate (MNXM732146) = ACP (MNXM740696) + 1,2-dioctadec-11-enoyl-sn-glycerol 3-phosphate (MNXM90511)
Not balanced or not checked.
Compounds:
- Oleoyl-[acyl-carrier protein] (MNXM728703; keggC:C01203), C18H33OS*, charge 0, SMILES [*]SC(=O)CCCCCCC/C=C\CCCCCCCC
- 1-octadec-11-enoyl-sn-glycerol 3-phosphate (MNXM732146; seedM:cpd15328)
- ACP (MNXM740696; seedM:cpd11493)
- 1,2-dioctadec-11-enoyl-sn-glycerol 3-phosphate (MNXM90511; biggM:pa181), C39H72O8P, charge -1, SMILES CCCCCCC=CCCCCCCCCCC(=O)OCC(COP(=O)([O-])O)OC(=O)CCCCCCCCCC=CCCCCCC

The same reaction in each source database:
- ModelSEED: H+ + Octadecenoyl-ACP + 1-octadec-11-enoyl-sn-glycerol 3-phosphate = ACP + 1,2-dioctadec-11-enoyl-sn-glycerol 3-phosphate

Names: 1-octadec-7-enoyl-sn-glycerol 3-phosphate O-acyltransferase (n-C18:1); AGPAT181; 1-acylglycerol-3-phosphate O-acyltransferase
EC numbers: 2.3.1.51 (1-acylglycerol-3-phosphate O-acyltransferase)
Source identifiers: ModelSEED rxn08089
MetaNetX MNXR135729
